cedrelone
Homo sapiens, Comparative Toxicogenomics Database, MeSH C414666

Cedrelone analog results in decreased expression of protein:
- BCL2, EGFR, ITGB1, NFKB1 (PMID 31857088)

Cedrelone analog results in decreased phosphorylation of protein:
- AKT1 (PMID 31857088)

Cedrelone analog results in increased expression of protein:
- BAX (PMID 31857088)

Cedrelone analog affects the cleavage of protein:
- CASP3 (PMID 31857088)

Cedrelone analog results in decreased activity of protein:
- MMP9 (PMID 31857088)

Effects on cell and tissue processes:
- cedrelone analog results in increased apoptotic process, in Breast, Cell Line, Tumor (PMID 31857088)
- cedrelone analog results in increased cell death, in Breast, Cell Line, Tumor (PMID 31857088)
- cedrelone analog results in decreased cell-substrate adhesion, in Breast, Cell Line, Tumor (PMID 31857088)
- cedrelone analog results in increased cellular response to DNA damage stimulus, in Breast, Cell Line, Tumor (PMID 31857088)
- cedrelone analog results in increased negative regulation of mitotic cell cycle, in Breast, Cell Line, Tumor (PMID 31857088)
- cedrelone analog results in decreased wound healing, spreading of cells, in Breast, Cell Line, Tumor (PMID 31857088)
